Organism: Lactococcus lactis subsp. lactis Il1403
Source: RegPrecise 3
Regulator type: Transcription factor
Regulation mode: repressor
Size: 3 genes in 3 operons
Method: comparative genomics reconstruction; positions are relative to the first gene's start codon

Regulated operons:
Operon nagB
  Site: AAATTGATATATACCAATTT at -38 (score 6.1)
  nagB (L14408): Glucosamine-6-phosphate deaminase (EC 3.5.99.6)
Operon glmS
  Sites: AAAATAAATTATACCAATTA at -155 (score 5.2); ATAATTAACTATACCAATTT at -47 (score 5)
  glmS (L33556): Glucosamine--fructose-6-phosphate aminotransferase [isomerizing] (EC 2.6.1.16)
Operon nagA
  Site: TAATTGGTATATACTGTTTA at -74 (score 5.6)
  nagA (L173068): N-acetylglucosamine-6-phosphate deacetylase (EC 3.5.1.25)

Regulon: NagR regulon
Biological process: N-acetylglucosamine utilization
Effector: N-acetylglucosamine-6-phosphate
Regulator family: GntR/Others
Regulator locus tag: L0151
Regulog: NagR - Streptococcaceae
